Caption: (A) Fatty acid chain elongation by the fatty acid synthesis pathway requires ATP input in the conversion of acetyl‐CoA into malonyl‐CoA and for the upgrade of NADH produced in glycolysis to NADPH required for fatty acid synthesis. B. The β‐oxidation pathway is chemically very similar. The acyl‐CoA dehydrogenase/Etf determine the direction of the cycle towards fatty acid breakdown. C. Reversal of the β‐oxidation pathway is possible by introducing an NADH‐dependent trans‐enoyl‐CoA reductase (red arrow) and results in a pathway that generates 1 ATP per chain elongation.
Paper: Metabolic energy conservation for fermentative product formation. Pauline L. Folch, et al. Microb Biotechnol. 2021 May;14(3):829-858. PMC8085960, F8
Pathway figure: Metabolic energy conservation for fermentative product formation
